N(7)-methylguanine-tRNA biosynthesis in Escherichia coli (strain UTI89 / UPEC)

Class: tRNA modification

Member: tRNA (guanine-N(7)-)-methyltransferase, gene trmB (UTI89_C3350), UniProt Q1R766, EC 2.1.1.33
  guanosine(46) in tRNA + S-adenosyl-L-methionine = N(7)-methylguanosine(46) in tRNA + S-adenosyl-L-homocysteine [RHEA:42708]
  Function: Catalyzes the formation of N(7)-methylguanine at position 46 (m7G46) in tRNA.
  Evidence for the pathway: by sequence model
